Organism: Homo sapiens
Source: HumanCyc (gene list; steps from MetaCyc)

Steps:
1. an [eEF-2]-L-histidine + S-adenosyl-L-methionine => S-methyl-5'-thioadenosine + 2-(3-carboxy-3-aminopropyl)-L-histidine in eEF-2 + H+ (EC 2.5.1.108)
   no enzyme is linked to this step in the database
2. 4 S-adenosyl-L-methionine + a 2-[(3S)-3-amino-3-carboxypropyl]-L-histidine-[translation elongation factor 2] => a diphthine methyl ester-[translation elongation factor 2] + 4 S-adenosyl-L-homocysteine + 3 H+ (EC 2.1.1.314)
3. a diphthine methyl ester-[translation elongation factor 2] + H2O => a diphthine-[translation elongation factor 2] + methanol + H+ (EC 3.1.1.97)
4. ammonia + an [eEF-2]-diphthine + ATP => diphosphate + diphthamide in eEF-2 + AMP (EC 6.3.1.14)
   enzyme: diphthine—ammonia ligase, encoded by DPH6; evidence: experimental, PMID 23169644

Genes (5): DPH6, DPH1, DPH2, DPH3, DPH5

Pathway name: diphthamide biosynthesis II (eukaryotes)

Identifier: PWY-7546
Pathway class: Diphthamide Biosynthesis
Expected taxonomic range: Eukaryota
